Tumor-resident microbiota in gynecologic malignancies: Molecular mechanisms, clinical correlations, and translational potential
Tumor-resident microbiota in gynecologic malignancies: Molecular mechanisms, clinical correlations, and translational potential. Juan Luo, et al. iScience. 2025 Nov 21;28(11). PMC12682283, F2

Regulatory mechanisms of intratumoral microbiota in gynecologic malignanciesIntratumoral microorganisms can promote the secretion of specific transcription factors such as NANOG, OCT4, and SOX2 and activate the WNT/β-catenin and IGF-1 receptor pathways, thereby inducing cervical cancer cell stemness and promoting cervical cancer invasion and metastasis. Microorganisms in the tumor cause the release of inflammatory factors such as IL-1β, TNF-α, and IL-6, triggering an inflammatory response, activating the Hedgehog signaling pathway, and promoting the occurrence of ovarian cancer. Intratumoral microorganisms stimulate the secretion of pro-inflammatory cytokines and chemokines and reduce the secretion of H2O2 and lactic acid, leading to the destruction of the epithelial barrier and promoting microbial invasion. Intratumoral microorganisms activate the NF-κB signaling pathway and promote the occurrence and development of gynecological tumors. Intratumoral microorganisms promote immune escape by upregulating PD-L1 and inhibiting STING pathway

Possible Homo sapiens genes, matched automatically to the figure's text: NANOG, SOX2, CTNNB1, IGF1, SMO, GLI1, GLI2, TLR2, TLR5
